OptFlux repository model AraGEM: phosphoenolpyruvate transporter
Organism: Arabidopsis thaliana
1 reaction and 1 gene.

- Phosphoenolpyruvate_c [cytosol] ⇌ Phosphoenolpyruvate_p [plastid]. CUE1, encoded by CUE1 [AT5G33320].